Organism: Gamma-proteobacterium EBAC31A08

Sub-pathway: L-isoleucine from 2-oxobutanoate
Step 2 of 4: Ketol-acid reductoisomerase (NADP(+)), gene ilvC, UniProt Q9F7L6, EC 1.1.1.86
  (2R)-2,3-dihydroxy-3-methylbutanoate + NADP(+) = (2S)-2-acetolactate + NADPH + H(+) [RHEA:22068]
  (2R,3R)-2,3-dihydroxy-3-methylpentanoate + NADP(+) = (S)-2-ethyl-2-hydroxy-3-oxobutanoate + NADPH + H(+) [RHEA:13493]
  Cofactors: Mg(2+)
  Function: Involved in the biosynthesis of branched-chain amino acids (BCAA). Catalyzes an alkyl-migration followed by a ketol-acid reduction of (S)-2-acetolactate (S2AL) to yield (R)-2,3-dihydroxy-isovalerate. In the isomerase reaction, S2AL is rearranged via a Mg-dependent methyl migration to produce 3-hydroxy-3-methyl-2-ketobutyrate (HMKB). In the reductase reaction, this 2-ketoacid undergoes a metal-dependent reduction by NADPH to yield (R)-2,3-dihydroxy-isovalerate.
  Evidence for the pathway: by sequence model

Pathway: L-isoleucine biosynthesis (amino-acid biosynthesis) in Gamma-proteobacterium EBAC31A08.
